R-SMAD (receptor-regulated Smads)
Signalling relations curated in SPIKE. Organism: Homo sapiens.

Family with members: SMAD1, SMAD5, SMAD9, SMAD2, SMAD4, SMAD3